Cholesterol-5alpha,6beta-epoxide (cpd03210) in ModelSEED biochemistry

formula C27H46O2, charge 0, mass 402.0

Synonyms: 5alpha,6beta-Epoxycholestan-3beta-ol

Formed in:
- NADPH + O2 + H+ + Cholesterol <=> H2O + NADP + Cholesterol-5alpha,6beta-epoxide (rxn01059, EC 1.14.13.-)
Consumed in:
- H2O + Cholesterol-5alpha,6beta-epoxide <=> 3beta,5alpha,6beta-Cholestanetriol (rxn03279, EC 3.3.2.-)